A KEGG ortholog group

[Pathways]
  Epithelial cell signaling in Helicobacter pylori infection (map05120)

The ortholog described above: outer membrane protein SabA
KEGG ortholog K15848
Symbol: sabA

[References]
  Mahdavi J et al. Helicobacter pylori SabA adhesin in persistent infection and chronic inflammation. Science 297:573-8 (2002) doi:10.1126/science.1069076
  Pang SS et al. The three-dimensional structure of the extracellular adhesion domain of the sialic acid-binding adhesin SabA from Helicobacter pylori. J Biol Chem 289:6332-6340 (2014) doi:10.1074/jbc.M113.513135
